Curated chemical-gene interactions, Comparative Toxicogenomics Database
Organism: Rattus norvegicus

Interactions in context:
- ABCB1A protein promotes the reaction [Emodin results in increased export of the compound] (PMID 19549930)
- ABCC2 protein results in increased transport of the compound (PMID 15616150)
- Atorvastatin analog inhibits the reaction [ABCC2 protein results in increased transport of the compound] (PMID 15616150)
- Lovastatin analog inhibits the reaction [ABCC2 protein results in increased transport of the compound] (PMID 15616150)
- Simvastatin analog inhibits the reaction [ABCC2 protein results in increased transport of the compound] (PMID 15616150)

Effects on cell and tissue processes:
- [Emodin results in increased xenobiotic detoxification by transmembrane export across the plasma membrane] which affects the export of the compound, in Neuroglia, Cell Line, Tumor (PMID 19549930)

Compound: calcein AM (MeSH C085925)
